Regulated entity: ULK3
Type: protein
Organism: Homo sapiens
Identifier: Q6PHR2
Protein name: Serine/threonine-protein kinase ULK3

Curated causal relations that act on it:
ULK3 (Serine/threonine-protein kinase ULK3) up-regulates the activity of ULK3 by phosphorylation at Ser384 (RLLAALEvASAAMAK), Ser464 (DKEGLSEsVRSSCTL), Ser350 (ELKAIVSsSNQALLR), Ser300 (KKDQEGDsAAALSLY).
  Evidence (PMID 20643644; Homo sapiens): We show that ULK3 autophosphorylation occurs at four serine residues (Ser-300, Ser-350, Ser-384, and Ser-464) situated outside of the KD   Thus, autophosphorylation of ULK3 may involve conformational changes resulted in exposure of CTD to KD and consequently in generation of the catalytically active kinase.